Compound: 17-O-Acetylajmaline
KEGG compound C15985

Properties:
Formula: C22H28N2O3
Exact mass: 368.2100
Mol weight: 368.47

Reactions:
17-O-Acetylajmaline + H2O <=> Ajmaline + Acetate (R07513, EC 3.1.1.80)
17-O-Acetylnorajmaline + S-Adenosyl-L-methionine <=> 17-O-Acetylajmaline + S-Adenosyl-L-homocysteine (R12138)

Pathways:
Indole alkaloid biosynthesis (map00901)
Biosynthesis of secondary metabolites (map01110)

Cross-references:
PubChem: 47205298
KNApSAcK: C00024289
NIKKAJI: J40.240K
